Relations of Homo sapiens GLUL in INOH, through Pathway Commons
These relations were computed from reaction records, so a cited paper may support only one of the underlying steps. Where INOH names a whole class, such as kinases, every member is listed, tested or not.

GLUL controls consumption of ADP; Orthophosphate.
GLUL controls production of ATP.